Ligand: Ptprf
Organism: Mus musculus
Protein name: Receptor-type tyrosine-protein phosphatase F

Receptors in cell-cell communication lists:
- Lrrc4b (Leucine-rich repeat-containing protein 4B): listed by Baccin 2020, ConnectomeDB2025, OmniPath ligrecextra; most lists have ligand and receptor the other way round; inferred from the human pair; membrane ligand; curators' verdict: correct; PMID 20139422, 23345436, 19467332
- Cdh1 (Cadherin-1): listed by Baccin 2020, NicheNet v1; most lists have ligand and receptor the other way round; predicted; membrane ligand; curators' verdict: not expressed
- Insr (Insulin receptor): listed by NicheNet v1, OmniPath ligrecextra; predicted; stimulation; PMID 8995282, 1303753, 1321126, 11158333, 10734133, 10592173, 7852302, 8732688, 15588985, 23331499, 19910497
- Egfr (Epidermal growth factor receptor): listed by NicheNet v1; predicted
- Epha5 (Ephrin type-A receptor 5): listed by NicheNet v1; predicted
- Erbb2 (Receptor tyrosine-protein kinase erbB-2): listed by NicheNet v1; predicted
- Gria2 (Glutamate receptor 2): listed by NicheNet v1; predicted
- Gria3 (Glutamate receptor 3): listed by NicheNet v1; predicted
- Mcc: listed by NicheNet v1; predicted
- Met (Hepatocyte growth factor receptor): listed by NicheNet v1; predicted
- Ntrk1 (High affinity nerve growth factor receptor): listed by NicheNet v1; predicted
- Ptpra (Receptor-type tyrosine-protein phosphatase alpha): listed by NicheNet v1; predicted
- Ptprd (Receptor-type tyrosine-protein phosphatase delta): listed by NicheNet v1; predicted
- Rack1 (Small ribosomal subunit protein RACK1): listed by NicheNet v1; predicted
- Ret (Proto-oncogene tyrosine-protein kinase receptor Ret): listed by NicheNet v1; predicted
- Ryk (Inactive tyrosine-protein kinase RYK): listed by NicheNet v1; predicted
- Tgfbr2 (TGF-beta receptor type-2): listed by NicheNet v1; predicted